MNXR162646: Transport of SerArgAla, Extracellular

Reaction: PMF (MNXM01) [side 1] + Seryl-Arginyl-Alanine (MNXM744877) [side 1] = PMF (MNXM01) [side 2] + Seryl-Arginyl-Alanine (MNXM744877) [side 2]
Mass and charge balanced. Transport between compartments.
Compounds:
- PMF (MNXM01; mnx:PMF), H, charge 1, SMILES [H+]
- Seryl-Arginyl-Alanine (MNXM744877; biggM:serargala), C12H25N6O5, charge 1, SMILES C[C@@H](NC(=O)[C@H](CCCNC(N)=[NH2+])NC(=O)[C@H](N)CO)C(=O)O

The same reaction in each source database:
- BiGG SERARGALAt (Transport of SerArgAla, Extracellular): H+ [cytosol] + Seryl-Arginyl-Alanine [cytosol] = H+ [extracellular] + Seryl-Arginyl-Alanine [extracellular]
- VMH SERARGALAt: h [extracellular] + Seryl-Arginyl-Alanine [extracellular] => h [cytosol] + Seryl-Arginyl-Alanine [cytosol]
